SEPTIN1 (septin 1)
Signalling relations curated in SPIKE. Organism: Homo sapiens.

Interacts with: SEPTIN1 (Y2H) [PMID 16189514]; SEPTIN1 (Y2H) [PMID 16189514]; SEPTIN6 (IP) [PMID 16189514]; AURKB (Y2H) [PMID 17145710]; TOLLIP (IP) [PMID 16713569]